OR51Q1 (olfactory receptor, family 51, subfamily Q, member 1)
Signalling relations curated in SPIKE. Organism: Homo sapiens.

- Member of: Olfactory receptors-F51 (family)